Compound: 4-Fumarylacetoacetate
KEGG compound C01061
Also called: 4-Fumarylacetoacetic acid; Fumarylacetoacetate; (2E)-4,6-Dioxooct-2-enedioic acid

[Properties]
  Formula: C8H8O6
  Exact mass: 200.0321
  Mol weight: 200.15

[Reactions]
  Acetoacetate + Fumarate <=> 4-Fumarylacetoacetate + H2O (R01364, EC 3.7.1.2)
  4-Maleylacetoacetate <=> 4-Fumarylacetoacetate (R03181, EC 5.2.1.2)

[Pathways]
  Tyrosine metabolism (map00350)
  Styrene degradation (map00643)
  Metabolic pathways (map01100)
  Microbial metabolism in diverse environments (map01120)

[Modules]
  Tyrosine degradation, tyrosine => homogentisate (M00044)

[Classification]
  Lipids > FA  Fatty acyls > FA01 Fatty Acids and Conjugates > FA0117 Dicarboxylic acids

[Cross-references]
  CAS: 28613-33-4
  PubChem: 4300
  ChEBI: 18034 30907
  LIPIDMAPS: LMFA01170066
  KNApSAcK: C00007599
  J-GLOBAL: J817.612D
